DNA beta-glucosyltransferase (EC 2.4.1.27): catalytic mechanism

DNA beta-glucosyltransferase (BGT) is an enzyme encoded by a number of bacteriophage belonging to the T-even group. It catalyses the transfer of glucose from uridine diphosphoglucose (UDP-glucose) to 5-hydroxymethylcytosine (5-HMC) bases in double stranded DNA. Such glucosylation protects the infecting viral DNA from host restrictive enzymes. It may, in addition, be involved in phage specific gene expression by influencing transcription. Glucosylation also occurs in Trypanosoma bruceii where it is thought to be involved in regulating the expression of variant surface glycoproteins used by the parasite for protection against immune recognition. BGT is one of two enzymes involved in the glucosylation. In contrast to its counterpart which catalyses the formation of alpha-, it forms beta-glycosidic linkages While a divalent cation is required for optimal catalytic activity, crystallographic data suggests that the metal and substrate do not occupy the active site at the same time, and therefore, casts doubt on whether the metal is necessary for a non-reaction function, such as product displacement.
Reference protein: DNA beta-glucosyltransferase, bgt (P04547) of Enterobacteria phage T4 (Bacteriophage T4)
Reaction: UDP-D-glucose(2-) (CHEBI:58367) + 5-hydroxymethyldeoxycytidine 5'-monophosphate residue (CHEBI:137351) => 5'-glucosyl-methylhydroxycytosine (CHEBI:137352) + hydron (CHEBI:15378) + UDP(3-) (CHEBI:58223)

Mechanism proposal 1 (rating 3 of 3): Although previous proposals for a mechanism involve a general acid catalysis requiring two critical residues, a proton donor and a nucleophile/base current models suggest an alternative. BGT binds two substrates, UDP-glucose and 5-HMC. Glucose transfer occurs by a direct nucleophilic attack by the hydroxyl group of 5-HMC to form a beta-glucosidic bond followed by inversion of configuration. A catalytic base, thought to be Asp100 or Glu22, is provided by the enzyme to abstract a proton from the hydroxyl group activating the attack. Multiple contacts are thought to be made by the enzyme on the substrates but as yet are all speculative.
Step 1. BGT binds two substrates, UDP-glucose and 5-HMC. Glucose transfer occurs by a direct nucleophilic attack by the hydroxyl group of 5-HMC to form a beta-glycosidic bond followed by inversion of configuration. A catalytic base, Asp100, is provided by the enzyme to abstract a proton from the hydroxyl group activating the attack. Glucose transfer proceeds via an oxocarbenium ion-character transition state, resulting in an inversion of configuration and the formation of a beta-glycosidic linkage.
Step 2. Asp100 is deprotonated and the active site is regenerated.
Chemical components: inferred reaction step, overall product formed, bimolecular nucleophilic substitution, native state of enzyme regenerated, overall reactant used, proton transfer
References: T4 Phage β-Glucosyltransferase: Substrate Binding and Proposed Catalytic Mechanism (PMID:10497034); Structures and mechanisms of glycosyl hydrolases (PMID:8535779); Crystal Structures of the T4 Phage β-Glucosyltransferase and the D100A Mutant in Complex with UDP-glucose: Glucose Binding and Identification of the Catalytic Base for a Direct Displacement Mechanism (PMID:12860129); Mechanism of Human α-1,3-Fucosyltransferase V: Glycosidic Cleavage Occurs Prior to Nucleophilic Attack† (PMID:9020780); Glycosyltransferase structure and mechanism (PMID:11042447); Atomistic insight into the catalytic mechanism of glycosyltransferases by combined quantum mechanics/molecular mechanics (QM/MM) methods. (PMID:25060837); Glycosyltransferases: structures, functions, and mechanisms. (PMID:18518825)

Catalytic residues:
- Asp100 (Asp100 in PDB 1c3j chain A, CATH 3.40.50.2000): activator, electrostatic stabiliser, hydrogen bond acceptor, hydrogen bond donor, proton acceptor, proton donor, steric role
- Arg191 (Arg191 in PDB 1c3j chain A, CATH 3.40.50.2000): electrostatic stabiliser, hydrogen bond donor, steric role
- Phe72 (Phe72 in PDB 1c3j chain A, CATH 3.40.50.2000): electrostatic stabiliser, steric role
- Glu22 (Glu22 in PDB 1c3j chain A, CATH 3.40.50.2000): hydrogen bond acceptor
